Organism: Pectobacterium carotovorum subsp. carotovorum (strain PC1)

Sub-pathway: CTP from UDP
Step 2 of 2: CTP synthase, gene pyrG (PC1_3387), UniProt C6DDJ6, EC 6.3.4.2
  UTP + L-glutamine + ATP + H2O = CTP + L-glutamate + ADP + phosphate + 2 H(+) [RHEA:26426]
  L-glutamine + H2O = L-glutamate + NH4(+) [RHEA:15889]
  UTP + NH4(+) + ATP = CTP + ADP + phosphate + 2 H(+) [RHEA:16597]
  Regulation: Allosterically activated by GTP, when glutamine is the substrate; GTP has no effect on the reaction when ammonia is the substrate. The allosteric effector GTP functions by stabilizing the protein conformation that binds the tetrahedral intermediate(s) formed during glutamine hydrolysis. Inhibited by the product CTP, via allosteric rather than competitive inhibition.
  Function: Catalyzes the ATP-dependent amination of UTP to CTP with either L-glutamine or ammonia as the source of nitrogen. Regulates intracellular CTP levels through interactions with the four ribonucleotide triphosphates.
  Evidence for the pathway: by sequence model

Pathway: CTP biosynthesis via de novo pathway (pyrimidine metabolism) in Pectobacterium carotovorum subsp. carotovorum (strain PC1).
